Candidate Homo sapiens genes, from OCR of the figure and alias matching: SIRPA, CD47, CD4
Candidate Mus musculus genes, from OCR of the figure and alias matching: Sirpa, Cd47, Cd4

Caption: Targeting the CD47-SIRPα pathway in cancer. Therapeutic targeting of the CD47-SIRPα pathway can cause elimination of cancer cells through multiple mechanisms. First, inhibition of the CD47-SIRPα interaction using an anti-CD47 antibody, an anti-SIRPα antibody, or a recombinant SIRPα protein, leads to phagocytic uptake of tumor cells by macrophages. Second, anti-CD47 antibodies enable phagocytic uptake of tumor cells by dendritic cells and subsequent antigen presentation to CD4+ and CD8+ T-cells, thereby stimulating an anti-tumor adaptive immune response. Third, anti-CD47 antibodies eliminate tumor cells through natural killer cell-mediated antibody-dependent cytotoxicity and complement dependent cytotoxicity. Fourth, anti-CD47 antibodies stimulate apoptosis of tumor cells through a caspase-independent mechanism. Image reproduced with permission from Chao et al. (). ADCC, antibody-dependent cell-mediated cytotoxicity; CDC, complement dependent cytotoxicity; mAb, monoclonal antibody; NK, natural killer; SIRPα, signal-regulatory protein α.
Paper: Advances in Anti-Tumor Treatments Targeting the CD47/SIRPα Axis. Wenting Zhang, et al. Front Immunol. 2020;11:18. PMC7003246, F2
Pathway figure: Targeting the CD47-SIRPA pathway in cancer
